IGKV2D-30 (immunoglobulin kappa variable 2D-30)
Signalling relations curated in SPIKE. Organism: Homo sapiens.

- Interacts with: BCL2L11 [PMID 15694340]; PMAIP1 [PMID 15694340]; BIK [PMID 15694340]; BBC3 [PMID 15694340]